TENM2+FLRT3
Organism: Homo sapiens

Receptors in cell-cell communication lists:
ADGRL1 (Adhesion G protein-coupled receptor L1): listed by CellChatDB v2, CellPhoneDB v5; ADGRL signalling; cell-cell contact; Signaling by Fibronectin; ligand-receptor; PMID 25728924, 34022279, 27091502, 35907405
ADGRL2 (Adhesion G protein-coupled receptor L2): listed by CellChatDB v2, CellPhoneDB v5; ADGRL signalling; cell-cell contact; Signaling by Fibronectin; ligand-receptor; PMID 25728924, 34022279, 27091502, 35907405